Reaction: CDP (MNXM1102191) + 1-Acyl-sn-glycerol 3-phosphate (MNXM728511) = CTP (MNXM1103718) + 2-(9Z-octadecenoyl)-glycerol (MNXM12267)
Not balanced or not checked.

The same reaction in each source database:
- ModelSEED: CTP + 2-mono-C18:1 = H+ + CDP + 1-Acyl-sn-glycerol 3-phosphate

Names: diacylglycerol kinase

Source identifiers: ModelSEED rxn43737
MetaNetX MNXR185341
